Carbon fixation pathways in prokaryotes and One carbon pool by folate in Kluyveromyces lactis NRRL Y-1140
Subsystem of OptFlux repository model iOD907, a genome-scale metabolic model of Kluyveromyces lactis NRRL Y-1140. It holds 6 reactions and 2 genes.

- C00143 5,10-Methylenetetrahydrofolate + C00006 NADP+ <=> C00445 5,10-Methenyltetrahydrofolate + C00005 NADPH in the cytoplasmic. R01220 C3 (5,10-Methylenetetrahydrofolate+NADP+<=>5,10-Methenyltetrahydrofolate+NADPH) (EC 1.5.1.5), encoded by ADE3_KLULA_KLLA0E16545g or MIS1_KLULA_KLLA0E12475g. KEGG R01220.
- C00001 H2O + C00445 5,10-Methenyltetrahydrofolate <=> C00080 H+ + C00234 10-Formyltetrahydrofolate in the cytoplasmic. R01655 C3 (5,10-Methenyltetrahydrofolate+H2O<=>10-Formyltetrahydrofolate+H+) (EC 3.5.4.9), encoded by ADE3_KLULA_KLLA0E16545g or MIS1_KLULA_KLLA0E12475g. KEGG R01655.
- C00143 5,10-Methylenetetrahydrofolate + C00006 NADP+ <=> C00445 5,10-Methenyltetrahydrofolate + C00005 NADPH in the mitochondrial. R01220 C4 (5,10-Methylenetetrahydrofolate+NADP+<=>5,10-Methenyltetrahydrofolate+NADPH) (EC 1.5.1.5), encoded by ADE3_KLULA_KLLA0E16545g or MIS1_KLULA_KLLA0E12475g. KEGG R01220.
- C00001 H2O + C00445 5,10-Methenyltetrahydrofolate <=> C00080 H+ + C00234 10-Formyltetrahydrofolate in the mitochondrial. R01655 C4 (5,10-Methenyltetrahydrofolate+H2O<=>10-Formyltetrahydrofolate+H+) (EC 3.5.4.9), encoded by ADE3_KLULA_KLLA0E16545g or MIS1_KLULA_KLLA0E12475g. KEGG R01655.
- C00002 ATP + C00058 Formate + C00101 Tetrahydrofolate => C00008 ADP + C00009 Orthophosphate + C00234 10-Formyltetrahydrofolate in the cytoplasmic. R00943 C3 (Tetrahydrofolate+Formate+ATP=>ADP+Orthophosphate+10-Formyltetrahydrofolate) (EC 6.3.4.3), encoded by ADE3_KLULA_KLLA0E16545g or MIS1_KLULA_KLLA0E12475g. KEGG R00943.
- C00002 ATP + C00058 Formate + C00101 Tetrahydrofolate => C00008 ADP + C00009 Orthophosphate + C00234 10-Formyltetrahydrofolate in the mitochondrial. R00943 C4 (Tetrahydrofolate+Formate+ATP=>ADP+Orthophosphate+10-Formyltetrahydrofolate) (EC 6.3.4.3), encoded by ADE3_KLULA_KLLA0E16545g or MIS1_KLULA_KLLA0E12475g. KEGG R00943.